UBE2L6 (ubiquitin-conjugating enzyme E2L 6)
Signalling relations curated in SPIKE. Organism: Homo sapiens.

Interacts with: RNF19B (IP) [PMID 16709802]; CSPG4 (Y2H) [PMID 19549727]; DTX3L (Y2H) [PMID 19549727]; RNF11 (Y2H) [PMID 19549727]; NAMPT (Y2H) [PMID 18486613]; CHFR (Y2H) [PMID 19549727]; UBR5 (Y2H) [PMID 19549727]; RING1 (Y2H) [PMID 19549727]; TBC1D1 (Y2H) [PMID 19549727]; TRAF7 (Y2H) [PMID 19549727]; UBOX5 (Y2H) [PMID 19549727]; LONRF1 (Y2H) [PMID 19549727]; NAA10 (Y2H) [PMID 19549727]; PCGF2 (Y2H) [PMID 19690564]; DZIP3 (Y2H) [PMID 19549727]; RBCK1 (Y2H) [PMID 19549727]; PJA2 (Y2H) [PMID 19690564]; RLIM (Y2H) [PMID 19549727]; BAP1 (Y2H) [PMID 19549727]; MKRN3 (Y2H) [PMID 19549727]; DTX3 (Y2H) [PMID 19549727]; RNF10 (Y2H) [PMID 19549727]; XIAP (Y2H) [PMID 19549727]; LDHA (Y2H) [PMID 19549727]; RNF114 (Y2H) [PMID 19549727]
Interacts with: TRIM39 (Y2H) [PMID 19549727]; UBE3A (IP) [PMID 16713569]; HERC5 (Y2H) [PMID 19549727]; RNF40 (IP) [PMID 16189514]; MARCHF3 (Y2H) [PMID 19549727]; TRIM2 (Y2H) [PMID 19549727]; PRKN (IP) [PMID 16189514]; RNF220 (Y2H) [PMID 19549727]; SIAH2 (IP) [PMID 16713569]; TRIM25 (IP) [PMID 16189514]; RNF144B (Y2H) [PMID 16427630, 19549727]; MUL1 (Y2H) [PMID 19690564]; ARIH2 (Y2H) [PMID 19549727]; RNF14 (Y2H) [PMID 19549727]; ZNRF1 (Y2H) [PMID 19549727]; CBLC (Y2H) [PMID 19549727]; MAP3K1 (Y2H) [PMID 19690564]; TOPORS (Y2H) [PMID 19690564]; TRIM27 (Y2H) [PMID 19549727]; RNF4 (Y2H) [PMID 19549727]; TRIM8 (Y2H) [PMID 19549727]; MID1 (Y2H) [PMID 19549727]